Reaction: 2 L-Selenocysteine <=> Selenocystine
KEGG reaction R04932

[Equation]
2 L-Selenocysteine <=> Selenocystine

[Compounds]
- L-Selenocysteine (C05688, C3H7NO2Se)
- Selenocystine (C05704, C6H12N2O4Se2)

[Substrate-product pairs]
- L-Selenocysteine / Selenocystine (RC01242)

[Comment]
- oxidoreduction
